MNXR159996: O-antigen 4 polymerase with very long chain min

Reaction: OA STmin (MNXM1092421) + 99 undecaprenyl diphosphate (MNXM1364680) = 100 Undecaprenyl diphosphate galactose-rhamnose-mannose min (MNXM1094401)
Not balanced or not checked.
Compounds:
- OA STmin (MNXM1092421; biggM:OA_STmin)
- undecaprenyl diphosphate (MNXM1364680; chebi:53042), C55H92O7P2, charge 0, SMILES CC(C)=CCCC(C)=CCCC(C)=CCCC(C)=CCCC(C)=CCCC(C)=CCCC(C)=CCCC(C)=CCCC(C)=CCCC(C)=CCCC(C)=CCOP(=O)(O)OP(=O)(O)O
- Undecaprenyl diphosphate galactose-rhamnose-mannose min (MNXM1094401; biggM:udcpo4min)

The same reaction in each source database:
- BiGG OA4VLmin_ST (O-antigen 4 polymerase with very long chain min): 99 H+ + 99 Undecaprenyl diphosphate + OA STmin[p] = 100 Undecaprenyl diphosphate galactose-rhamnose-mannose min
